ESRRB (Homo sapiens): relations recorded in Comparative Toxicogenomics Database
This database curates links between chemicals and genes. Its gene-to-gene pairs are inferred by rule, often only because both genes are linked to the same chemical, so the cited papers may not show a direct effect.

ESRRB controls expression of TFF1.
ESRRB has its state changed by CYP1A2 [PMID 12814970, 14638870]; CYP1B1 [PMID 14638870, 15479032]; SLC22A6 [PMID 14638870, 21244849]; SLC22A8 [PMID 14638870, 21244849].
ESRRB is affected by N(alpha)-methyl-L-tryptophan [PMID 31054353]; aflatoxin B1 [PMID 27153756]; benzo[a]pyrene [PMID 21871943, 22228805, 27901495]; biochanin A [PMID 14638870]; bis(2-ethylhexyl) phthalate [PMID 31163220]; bisphenol A [PMID 31601247]; daidzein [PMID 14638870]; diethylstilbestrol [PMID 11559547]; ethylparaben [PMID 37690743]; flavone; fulvestrant [PMID 31601247]; genistein [PMID 14638870]; isoflavones; lead(0) [PMID 31636367]; paracetamol [PMID 26690555]; rotenone [PMID 29955902]; troglitazone [PMID 20860658].
ESRRB is in a complex with PNRC1.